Possible Homo sapiens genes, matched automatically to the figure's text: FOSB, FOSL2, ATP1B4, ATP1A1, ATP1B1, JUNB, ATP1A3, NFKB1, JUN, ATP1A2, ATP1A4, FOS, TBK1, ATP1B3, ATP1B2, FOSL1, JUND

Caption: Scheme of mitochondrial retrograde signaling pathways as proposed by Karu. The main pathway is represented by continuous arrows, and the complementary ones are represented by segmented arrows.
Paper: Proposed Mechanisms of Photobiomodulation or Low-Level Light Therapy. Lucas Freitas de Freitas, et al. IEEE J Sel Top Quantum Electron. 2016 May-Jun;22(3):7000417. PMC5215870, Figure 1
Pathway figure: Scheme of mitochondrial retrograde signaling pathways as proposed by Karu
